Curated chemical-gene interactions, Comparative Toxicogenomics Database
Organism: Sus scrofa

Effects on cell and tissue processes:
- [bisphenol A affects amino acid metabolic process] which results in decreased secretion of the compound, in Endometrium, Cells, Cultured, Organoids, Extracellular Fluid (PMID 38848930)
- [deoxynivalenol affects amino acid metabolic process] which affects the abundance of the compound, in Jejunum, Enterocytes, Cell Line (PMID 37257635)
- [deoxynivalenol affects regulation of cellular metabolic process] which results in decreased abundance of the compound, in Intestinal Mucosa, Cell Line (PMID 35307453)

Compound: Arginine (MeSH D001120)
